A mathematical model


Rules and equations
- T_am = T_a_max * exp(abs((r_a - r_am) / (r_at - r_am))^n_am * (-1))
- h_a = sqrt(r_a^2 + r_a0 * h_a0 * 2 + h_a0^2) - r_a
- T_a_max = T_a_max0 * (1 + M_s)
- M_sl = G_myo * x_myo + G_shear * x_shear + G_neuro * x_neuro + G_meta * x_meta + x_ini
- M_s = (exp(M_sl * 2) - 1) / (exp(M_sl * 2) + 1)
- d(x_myo)/dt = (A_myo - x_myo) / Tau_myo
- d(x_shear)/dt = (A_shear - x_shear) / Tau_shear
- d(x_neuro)/dt = (A_neuro - x_neuro) / Tau_neuro
- d(x_meta)/dt = (A_Meta - x_meta) / Tau_meta
- A_myo = (T_a - T_myo0) / T_myo_s
- A_shear = K_shear * Q_a / r_a^3 - 1
- d(Q_Lp)/dt = (P_ai - P_p - Q_Lp * R_p) / L_p
- d(P_p)/dt = (Q_Lp * R_a - P_p * 2 + P_a * 2) / (R_a * C_p) * 2
- C_p = r_p^2 * (r_p / h_p + 1)^2 / (E_p * (r_p / h_p * 2 + 1)) * l_p * 9.42478
- L_p = Rho_b / r_p^2 * l_p * 2.38752e-06
- R_p = Eta_b / r_p^4 * l_p * 2.54648
- Q_a = (P_a - P_v) / (R_a + R_v) * 2
- R_a = K_Ra / r_a^4
- P_a = (T_a + P_ic * (r_a + h_a)) / r_a
- C_a = 1 / R_a
- d(r_a)/dt = r_a0 * (P_p * (R_a + R_v) * r_a + P_v * R_a * r_a - (T_ae + T_am + P_ic * (r_a + h_a)) * (R_a * 2 + R_v)) / (r_a0 * r_a^2 * K_Va * R_a * (R_a + R_v) + Eta_a * h_a * (R_a * 2 + R_v))
- A_Meta = G_a_Meta * (conc_CO2_t - conc_CO2_t_sp)
- d(P_v)/dt = 1 / C_v * ((P_a - P_v) / (R_a + R_v) - (P_v - P_vo) / R_v) * 2
- d(conc_CO2_t)/dt = 1 / vol_PVC * (M_CO2 - Q_a * (conc_CO2_v - conc_CO2_a))
- T_a = T_ae + T_am + T_av
- conc_CO2_v = alpha_tv * conc_CO2_t + beta_tv
- T_ae = h_a * (sigma_ae0 * (exp(K_a_sigma * (r_a - r_a0) / r_a0) - 1) - sigma_ac)
- M_CO2 = M_CO2_0 * (1 + A_neuro * (f_Q - 1) / n_QM)

Parameters
r_a0 = 7.5e-05 meter; alpha_tv = 0.96; sigma_ae0 = 11.19 mmHg; Eta_b = 3e-05 mmHg sec; Eta_a = 47.8 mmHg sec; Tau_shear = 60 second; K_Ra = 2.5e-09 mmHg*second*meter; x_ini = 0; x_meta = 0; Q_Lp = 8.8e-07 cubic m per sec; x_myo = 0; M_CO2_0 = 1.35e-07 mol per sec
G_neuro = -0.7; A_neuro = 0; n_QM = 2.2; P_vo = 14 mmHg; R_v = 1.6e+07 mmHg sec per cubic m; r_p = 0.00105 meter; P_v = 21 mmHg; G_myo = 4; P_p = 91 mmHg; r_a = 7.7e-05 meter; K_Va = 120 meter; vol_PVC = 5.99e-06 cubic m
P_ic = 10 mmHg; beta_tv = 8.9 mol per cubic m; n_am = 1.75; G_meta = 0; T_a_max0 = 0.015 mmHg m; l_p = 0.086 meter; x_neuro = 0; Tau_meta = 15 second; K_a_sigma = 4.5; r_at = 0.000174 meter; Q_bl = 8.8e-08 cubic m per sec; r_am = 0.000128 meter
G_shear = 0; sigma_ac = 41.32 mmHg; h_p = 0.00026 meter; conc_CO2_t_sp = 12.41 mol per cubic m; h_a0 = 2.5e-05 meter; Tau_neuro = 5 second; conc_CO2_t = 12.41 mol per cubic m; P_ai = 96 mmHg; E_p = 12000 mmHg; Rho_b = 1.05e+06 gram per cubic meter; T_av mmHg m; C_v = 2.5e-08 cubic m per mmHg
conc_CO2_a = 20.65 mol per cubic m; Tau_myo = 7 second; G_a_Meta = 0.59 cubic m per mol; T_myo_s = 0.003 mmHg m; K_shear = 1.26e-08 second; f_Q = 1.25; T_myo0 = 0.0036 mmHg m; x_shear = 0

This is CerebralBloodFlow_CCT_BS_0 (Physiome JSim model).



MODEL NUMBER: 0367 MODEL NAME: CerebralBloodFlow_CCT_BS SHORT DESCRIPTION: A lumped parameter model of cerebral blood flow control combining cerebral autoregulation and neurovascular coupling DETAILED DESCRIPTION:
The present model describes cerebral blood flow control including neurogenic, myogenic, metabolic, and shear stress based regulation. The cerebral vascular bed is modeled using a lumped parameter model, describing arterial, arteriolar and venous compartments. Arterial and venous compartments are modeled using linear components. The arteriolar vessel wall is described by Laplace's law, incorporating elastic, muscular and viscous components. The muscular (i.e., smooth muscle cells in the vessel wall) component's tension is actively regulated via the aforementioned regulatory mechanisms. For more information, the reader is referred to the paper by Spronck et al.
Model code is currently configured to recreate Figure 7 of the paper which represents a NVC overshoot arising from neuronal-myogenic interaction. To simulate an eye opening, a function generator has been created to change the value of A_neuro from its baseline state of 0 to 1 at time=1 second. To recreate Figure 8 of the paper (representing a NVC overshoot from interaction of neurogenic, myogenic, and metabolic regulation), Tau_neuro should be changed from 5 seconds to 10 seconds and G_meta should be changed from 0 to -60.
KEY WORDS: cerebral blood flow regulation, physiological model,myogenic regulation, neurogenic regulation, visually evoked flow response, publication
REFERENCES: Spronck B, Martens EGHJ, Gommer ED, van de Vosse FN. A lumped parameter model of cerebral blood flow control combining cerebral autoregulation and neurovascular coupling American Journal of Physiology - Heart and Circulatory Physiology (July 9, 2012). doi: 10.1152/ajpheart.00303.2012
REVISION HISTORY:
JSim SOFTWARE COPYRIGHT AND REQUEST FOR ACKNOWLEDGMENT OF USE:
JSim software was developed with support from NIH grants HL088516, and HL073598. Please cite these grants in any publication for which this software is used and send one reprint of published abstracts or articles to the address given below. Academic use is unrestricted. Software may be copied so long as this copyright notice is included.
Contact Information: The National Simulation Resource, Director J. B. Bassingthwaighte, Department of Bioengineering, University of Washington, Seattle, WA 98195-5061